Regulated entity: RYK
Type: protein
Organism: Homo sapiens
Identifier: P34925
Protein name: Inactive tyrosine-protein kinase RYK

Curated causal relations that act on it:
1. WNT1 (Proto-oncogene Wnt-1) up-regulates RYK by binding.
  Evidence (PMID 15454084; Homo sapiens): Mammalian ryk is a wnt coreceptor required for stimulation of neurite outgrowth
2. WNT3A (Protein Wnt-3a) up-regulates RYK by binding.
  Evidence (PMID 15454084; Homo sapiens): Here, we report that ryk directly binds wnt-1 and wnt-3a via its wif domain and is required for the tcf.
3. WNT5A (Protein Wnt-5a) up-regulates RYK by binding.
  Evidence (PMID 22773843; Homo sapiens): Purified human RYK binds to mouse Wnt1, 3a and 5a expressed in HEK293 cells. Separate experiments show that human RYK also immunopreciptitates human VANGL2 when the proteins are co-expressed in HEK293 cells.
4. PSENEN (Gamma-secretase subunit PEN-2) up-regulates RYK by cleavage.
  Evidence (PMID 19000841; Homo sapiens): Ryk activity is modulated through cleavage of its icd by gamma-secretase
5. MIB1 (E3 ubiquitin-protein ligase MIB1) down-regulates RYK by ubiquitination.
  Evidence (PMID 21875946; Homo sapiens): We discovered that ryk both physically and functionally interacts with the e3 ubiquitin ligase mind bomb 1 (mib1).We Found that overexpressed ryk and mib1 colocalized and that the overexpression of mib1 leads to the loss of surface ryk expression. In addition, biochemical studies revealed that mib1 promotes the ubiquitination and degradation of ryk. Endogenous ryk and mib1 were required for the wnt-dependent activation of wnt/ctnnb1 signaling